CD137 signalling
Organism: Mus musculus
Source: CellChatDB v2

Ligand -> receptor pairs (+ joins subunits):
Tnfsf9 -> Tnfrsf9 (secreted signaling; KEGG: mmu04060)

Ligand-side genes: Tnfsf9 (Tumor necrosis factor ligand superfamily member 9)
Receptor genes: Tnfrsf9 (Tumor necrosis factor receptor superfamily member 9)